Regulog: NrdR - Chlamydiales
Species: Chlamydiales
Database: RegPrecise 3
Biological process: Deoxyribonucleotide biosynthesis
Effector: Deoxyribonucleotides
Regulator family: NrdR
Regulator type: Transcription factor
Regulation mode: repressor
Genomes: Chlamydophila pneumoniae AR39 (2 genes); Chlamydophila abortus S26/3 (2 genes); Chlamydophila caviae GPIC (2 genes); Chlamydia muridarum Nigg (2 genes); Parachlamydia sp. UWE25 (1 genes); Chlamydophila felis Fe/C-56 (2 genes); Chlamydia trachomatis D/UW-3/CX (2 genes)
Most common sites: TCACTACATATTGGGT, TTCCTATATATGGTAT, CTTCTATATATGGTAT, TCACAATATCTTGGGT, TTCCTATATATGGTAG, TTAAAATAAATTCTGT

Regulated gene orthologs, most conserved first:
- nrdA (Ribonucleotide reductase of class Ia (aerobic), alpha subunit (EC 1.17.4.1)): 6 of 7 genomes (CP0872, CAB745, CCA00777, TC0214, CF0237, CT827)
- nrdB (Ribonucleotide reductase of class Ia (aerobic), beta subunit (EC 1.17.4.1)): 6 of 7 genomes (CP0871, CAB744, CCA00776, TC0215, CF0238, CT828)
- nrdD (Ribonucleotide reductase of class II (coenzyme B12-dependent) (EC 1.17.4.1)): 1 of 7 genomes (pc0111)
